Amino Acid Metabolism in Lactiplantibacillus plantarum WCFS1
Subsystem of OptFlux repository model iBT721, a genome-scale metabolic model of Lactiplantibacillus plantarum WCFS1. It holds 45 reactions and 17 genes.

- 3 Methyl 2 oxobutanoate + H -> 2 methylpropanal + CO2 in the cytosol. 3 methyl 2 oxobutanoate decarboxylase (EC 4.1.1.72), no gene assigned.
- 2 methylpropanal + H2O + NAD+ <-> 2 methylpropanoic acid + 2 H + Nicotinamide adenine dinucleotide reduced in the cytosol. 2 methylpropanal dehydrogenase acid forming, no gene assigned.
- 2 methylpropanal + H + Nicotinamide adenine dinucleotide reduced <-> 2 methylpropanol + NAD+ in the cytosol. 2 methylpropanol dehydrogenase, no gene assigned.
- S 3 Methyl 2 oxopentanoate + H -> 2 Methylbutanal + CO2 in the cytosol. 3 methyl 2 oxopentanoate decarboxylase (EC 4.1.1.72), no gene assigned.
- 2 Methylbutanal + H2O + NAD+ <-> 2 methyl butanoic acid + 2 H + Nicotinamide adenine dinucleotide reduced in the cytosol. 2 methylbutanal dehydrogenase acid forming, no gene assigned.
- 2 Methylbutanal + H + Nicotinamide adenine dinucleotide reduced <-> 2 methylbutanol + NAD+ in the cytosol. 2 methylbutanol dehydrogenase, no gene assigned.
- 4 Methyl 2 oxopentanoate + H -> 3 methylbutanal + CO2 in the cytosol. 4 methyl 2 oxopentanoate decarboxylase (EC 4.1.1.1), no gene assigned.
- 3 methylbutanal + H2O + NAD+ <-> 3 methylbutanoic acid + 2 H + Nicotinamide adenine dinucleotide reduced in the cytosol. 3 methylbutanal dehydrogenase acid forming, no gene assigned.
- 3 methylbutanal + H + Nicotinamide adenine dinucleotide reduced <-> 3 methylbutanol + NAD+ in the cytosol. 3 methylbutanol dehydrogenase, no gene assigned.
- 2 Oxoglutarate + N6 Acetyl LL 2 6 diaminoheptanedioate + H <-> N Acetyl L 2 amino 6 oxopimelate + L Glutamate in the cytosol. acetyldiaminopimelate transaminase, no gene assigned.
- 2 Oxoglutarate + L Alanine <-> L Glutamate + Pyruvate in the cytosol. L alanine transaminase (EC 2.6.1.2), no gene assigned.
- ATP + L Glutamine + L Glutamyl tRNA Glu + H2O <-> ADP + L Glutaminyl tRNA Gln + L Glutamate + H + Phosphate in the cytosol. glutamyl tRNA Gln L glutamine amido ligase ADP forming, encoded by lp_1148 and lp_1149 and lp_1147.
- ATP + L Glutamate -> ADP + L Glutamate 5 phosphate in the cytosol. glutamate 5 kinase (EC 2.7.2.11), encoded by lp_0016.
- 2 Oxoglutarate + L Histidine <-> L Glutamate + Imidazole pyruvate in the cytosol. histidine transaminase (EC 2.6.1.38), no gene assigned.
- 2 Oxoglutarate + H + L Methionine <-> 4 Methylthio 2 oxobutanoate + L Glutamate in the cytosol. methionine transaminase, no gene assigned.
- 4 Methylthio 2 oxobutanoate -> CO2 + Methional in the cytosol. 4 methylthio 2 oxobutyrate decarboxylase, no gene assigned.
- H + Imidazole pyruvate + Nicotinamide adenine dinucleotide reduced <-> imidazole lactate + NAD+ in the cytosol. imidazole dehydrogenase, no gene assigned.
- H [cytosol] + imidazole lactate [cytosol] <-> H [extra_organism] + imidazole lactate [extra_organism]. imidazole lactate transport H symport, no gene assigned.
- Chorismate + L Glutamine -> Anthranilate + L Glutamate + H + Pyruvate in the cytosol. anthranilate synthase (EC 4.1.3.27), encoded by lp_1652 and lp_1653.
- Anthranilate + 5 Phospho alpha D ribose 1 diphosphate -> Diphosphate + N 5 Phospho D ribosyl anthranilate in the cytosol. anthranilate phosphoribosyltransferase (EC 2.4.2.18), encoded by lp_1654.
- N 5 Phospho D ribosyl anthranilate <-> 1 2 Carboxyphenylamino 1 deoxy D ribulose 5 phosphate in the cytosol. phosphoribosylanthranilate isomerase (EC 5.3.1.24), encoded by lp_1656.
- 1 2 Carboxyphenylamino 1 deoxy D ribulose 5 phosphate + H -> C 3 Indolyl glycerol 3 phosphate + CO2 + H2O in the cytosol. indole 3 glycerol phosphate synthase (EC 4.1.1.48), encoded by lp_1655.
- Chorismate -> Prephenate in the cytosol. chorismate mutase (EC 5.4.99.5), encoded by lp_1085.
- D Erythrose 4 phosphate + H2O + Phosphoenolpyruvate -> 2 Dehydro 3 deoxy D arabino heptonate 7 phosphate + Phosphate in the cytosol. 3 deoxy D arabino heptulosonate 7 phosphate synthetase (EC 4.1.2.15), encoded by lp_1085.
- 2 Dehydro 3 deoxy D arabino heptonate 7 phosphate -> 3 Dehydroquinate + Phosphate in the cytosol. 3 dehydroquinate synthase (EC 4.2.3.4), encoded by lp_1086.
- H + L Histidine -> CO2 + Histamine in the cytosol. histidine decarboxylase (EC 4.1.1.22), no gene assigned.
- L Histidine [cytosol] + Histamine [extra_organism] <-> Histamine [cytosol] + L Histidine [extra_organism]. histidehistamine antiporter, no gene assigned.
- 3 4 Hydroxyphenyl pyruvate + H + Nicotinamide adenine dinucleotide reduced <-> R 3 4 Hydroxyphenyl lactate + NAD+ in the cytosol. hydroxyphenylpyruvate reductase (EC 1.1.1.237), no gene assigned.
- L Glutamine + 5 5 phospho 1 deoxyribulos 1 ylamino methylideneamino 1 5 phosphoribosyl imidazole 4 carboxamide -> 5 Amino 1 5 Phospho D ribosyl imidazole 4 carboxamide + D erythro 1 Imidazol 4 yl glycerol 3 phosphate + L Glutamate + 2 H in the cytosol. Imidazole glycerol 3 phosphate synthase (EC 2.4.2.-, 4.1.3.-, 4.3.2.), encoded by lp_2554 and lp_2557.
- D erythro 1 Imidazol 4 yl glycerol 3 phosphate + H -> H2O + 3 Imidazol 4 yl 2 oxopropyl phosphate in the cytosol. imidazoleglycerol phosphate dehydratase (EC 4.2.1.19), encoded by lp_2558.
- 2 H + Indolepyruvate + Nicotinamide adenine dinucleotide reduced <-> Indolelactate + NAD+ in the cytosol. indolelactate dehydrogenase (EC 1.1.1.110), no gene assigned.
- Indolelactate [cytosol] -> Indolelactate [extra_organism]. indolelactate diffusion, no gene assigned.
- O Acetyl L homoserine + Hydrogen sulfide <-> Acetate + H + L Homocysteine in the cytosol. O Acetyl L homoserine acetate lyase adding methanethiol (EC 4.2.99.10), encoded by lp_2536.
- Ammonium <-> H + Ammonia in the cytosol. nh4 Dissociation, no gene assigned.
- Ammonium <-> H + Ammonia in the extra_organism. nh4 Dissociation extracellular, no gene assigned.
- 1 Pyrroline 5 carboxylate + 2 H2O + NAD+ -> L Glutamate + H + Nicotinamide adenine dinucleotide reduced in the cytosol. 1 pyrroline 5 carboxylate dehydrogenase (EC 1.5.1.12), no gene assigned.
- H + Nicotinamide adenine dinucleotide reduced + Phenylpyruvate <-> NAD+ + Phenyl lactate in the cytosol. phenyl lactate dehydrogenase, no gene assigned.
- Phenyl lactate [cytosol] -> Phenyl lactate [extra_organism]. phenyl lactate diffusion, no gene assigned.
- H + Phenylpyruvate -> CO2 + Phenylacetaldehyde in the cytosol. Phenylpyruvate decarboxylase (EC 4.1.1.43), no gene assigned.
- O2 + Phenylpyruvate -> Benzaldehyde + H + Oxalate in the cytosol. phenylpyruvate oxidation chemical, no gene assigned.
- H2O + S Ribosyl L homocysteine -> L Homocysteine + D Ribose in the cytosol. ribosylhomocysteinase (EC 3.2.1.148), no gene assigned. Closed in the default model.
- ATP + Shikimate -> ADP + H + Shikimate 5 phosphate in the cytosol. shikimate kinase (EC 2.7.1.71), encoded by lp_2033.
- H2O + O Phospho L homoserine -> Phosphate + L Threonine in the cytosol. threonine synthase (EC 4.2.3.1), encoded by lp_2758.
- L Threonine -> 2 Oxobutanoate + Ammonium in the cytosol. L threonine deaminase (EC 4.3.1.19), no gene assigned.
- H2O + L Tyrosine -> Ammonium + Phenol + Pyruvate in the cytosol. tyrosine phenol lyase (EC 4.1.99.2), no gene assigned.